Relations of Homo sapiens LRR1 in Comparative Toxicogenomics Database, through Pathway Commons
This database curates links between chemicals and genes. Its gene-to-gene pairs are inferred by rule, often only because both genes are linked to the same chemical, so the cited papers may not show a direct effect.

LRR1 has its state changed by AQP7 [PMID 11972053, 32406909]; AQP9 [PMID 11972053, 19341753, 32406909]; AS3MT [PMID 28537708, 32406909]; CTSL [PMID 23968587, 32406909]; GSTO1 [PMID 16930657, 32406909]; PNP [PMID 12928150, 19248796, 32406909]; SLCO1B1 [PMID 16479312, 32406909].
LRR1 is affected by (-)-epigallocatechin 3-gallate [PMID 22079256]; 17beta-estradiol [PMID 19167446]; CGP 52608 [PMID 28238834]; Dasatinib [PMID 20579391]; Enterolactone [PMID 19167446]; Resveratrol [PMID 19167446, 23557933]; arsenite(3-) [PMID 32406909]; azathioprine [PMID 22623647]; benzo[a]pyrene [PMID 27901495, 32234424]; benzo[a]pyrene diol epoxide I [PMID 20382639]; bis(2-chloroethyl) sulfide [PMID 25102026]; bisphenol A [PMID 25181051, 29275510, 30816183, 32528016]; cadmium atom [PMID 24376830]; calcitriol [PMID 21592394]; copper(II) sulfate [PMID 19549813]; coumestrol [PMID 19167446]; cyclosporin A [PMID 25562108]; diazinon [PMID 22964155]; dicrotophos [PMID 28302478]; dioxygen [PMID 24205000, 26516004]; lead(0) [PMID 19921347]; leflunomide [PMID 28988120]; nickel atom [PMID 25583101]; perfluorooctanoic acid [PMID 36326898]; phenethyl isothiocyanate [PMID 26678675].
LRR1 is affected by potassium chromate [PMID 22079256]; sunitinib [PMID 31533062]; testosterone [PMID 21592394].
LRR1 is in a complex with G3BP1; RORA.